S-(ADP-D-ribosyl)-L-cysteinyl-[protein] (cpd42736) in ModelSEED biochemistry

Formed in:
- NAD + L-cysteinyl-[protein] <=> H+ + Nicotinamide + S-(ADP-D-ribosyl)-L-cysteinyl-[protein] (rxn54131)
Consumed in:
- H2O + S-(ADP-D-ribosyl)-L-cysteinyl-[protein] <=> ADPribose + L-cysteinyl-[protein] (rxn54433)